Organism: Mus musculus

Components:
- tetra-mu3-sulfido-tetrairon (CHEBI:49883)
- the complex BRCA1-BARD1 complex (CPX-4701)
- Brip1 (Fanconi anemia group J protein homolog, UniProt Q5SXJ3)
- Topbp1 (DNA topoisomerase 2-binding protein 1, UniProt Q6ZQF0)

All protein subunits: Bard1, Brca1, Brip1, Topbp1
EC: 3.6.4.13
Evidence: biological system reconstruction evidence based on inference from background scientific knowledge used in manual assertion (ECO:0005547)
References: PMID 22369660, PMID 25400280, PMID 16391231, PMID 14576433

Complex: BRCA1-B complex
Complex Portal accession: CPX-4721

DNA helicase complex that binds and unwids DNA in a 5-prime to 3-prime direction during S phase at DNA damage sites. BRCA1-B complex is required for replication stress induced checkpoint control and DNA repair through homologous recombination (HR).

Properties: Complex assembly occurs at DNA damage sites and is triggered by phosphorylation at Ser994 in Brip1 subunit by CDK kinases. Phosphorylated Ser994 of Brip1 binds the BRCT domain of Brca1 in the pre-assembled Bard1-Brca1 heterodimer (CPX-4701).

Gene Ontology: BRCA1-B complex (GO:0070532); damaged DNA binding (GO:0003684); 5'-3' DNA helicase activity (GO:0043139); DNA repair (GO:0006281); nucleus (GO:0005634); homologous recombination (GO:0035825)